PYCARD (Homo sapiens): relations recorded in Comparative Toxicogenomics Database
Pathway Commons computed the links between genes from records about chemicals. Many just mean that two genes share a chemical or a treatment in the cited papers.

PYCARD changes the state of IL1B [PMID 1574116, 18403674, 22267217].
PYCARD has its expression controlled by ELAVL1 [PMID 32968928]; HOTAIR [PMID 32968928]; MIR326 [PMID 32968928]; NLRP3 [PMID 34510229]; NOG [PMID 27188386]; PIK3CA [PMID 20453058]; PPARA [PMID 19710929]; RIPK3 [PMID 34474091]; SIRT1 [PMID 30796460]; XBP1 [PMID 30796460].
PYCARD has its state changed by A1CF [PMID 23263486, 29960001]; ABCC4 [PMID 15454390, 29960001]; ALDH16A1 [PMID 21983786, 29960001]; ATXN2 [PMID 23263486, 29960001]; B3GNT4 [PMID 23263486, 29960001]; BAZ1B [PMID 23263486, 29960001]; CYP1B1 [PMID 19666078, 29960001]; GSTT1 [PMID 23747713, 29960001]; HLF [PMID 23263486, 29960001]; HNF4G [PMID 23263486, 29960001]; IGF1R [PMID 23263486, 29960001]; INHBB [PMID 23263486, 29960001]; MAF [PMID 23263486, 29960001]; NFAT5 [PMID 23263486, 29960001]; PON1 [PMID 23747713, 29960001]; PRKAG2 [PMID 23263486, 29960001]; SFMBT1 [PMID 23263486, 29960001]; SLC22A12 [PMID 14694169, 20639259, 21272127, 21449597, 29960001, 33007874]; SLC22A6 [PMID 12472777, 29960001]; SLC2A9 [PMID 18327256, 18327257, 22132990, 29960001]; STC1 [PMID 23263486, 29960001]; TMEM171 [PMID 23263486, 29960001]; TRIM46 [PMID 23263486, 29960001]; UBE2Q2 [PMID 23263486, 29960001]; UOX [PMID 16313266, 29960001].
PYCARD has its state changed by VEGFA [PMID 23263486, 29960001]; XDH [PMID 9091892, 19158351, 22036979, 29960001].
PYCARD is affected by (-)-epigallocatechin 3-gallate [PMID 35439536]; (20S)-ginsenoside Rg3 [PMID 34423507]; 1,4-phenylenediamine [PMID 31276767]; 1-chloro-2,4-dinitrobenzene [PMID 31276767]; 2,3,7,8-tetrachlorodibenzodioxine [PMID 19520675, 20106945, 21632981, 23238561]; 3-Nitrobenzanthrone [PMID 34036453]; 3-chloropropane-1,2-diol [PMID 28070108]; 3-methyladenine [PMID 34423507]; 4-phenylbutyric acid [PMID 36646296]; 5-aza-2'-deoxycytidine [PMID 16367923, 17471463, 17986858]; 7,9-dihydro-1H-purine-2,6,8(3H)-trione [PMID 29960001]; ATP [PMID 24149798, 32721574]; Arsenic Trioxide [PMID 24345465, 24993472]; CH-223191 [PMID 36646296]; DDE [PMID 27589886]; Glucose [PMID 23647015, 29031534]; N-acetyl-L-cysteine [PMID 26079697, 26435000, 30977640, 34791735, 36055550, 36646296]; N-methyl-4-phenylpyridinium [PMID 32968928]; Resveratrol [PMID 24149798]; S-(1,2-dichlorovinyl)-L-cysteine [PMID 35811015]; Selenium [PMID 19244175]; acrolein [PMID 36055550]; all-trans-retinoic acid [PMID 33167477]; allopurinol [PMID 23647015]; apigenin [PMID 29960001].
PYCARD is affected by apocynin [PMID 26079697]; aripiprazole [PMID 31476115]; aristolochic acid A [PMID 33212167]; benzo[a]pyrene [PMID 20064835, 20106945, 21569818, 21632981, 22209252, 22228805 and 1 more]; bisphenol A [PMID 25181051, 25912373, 31610501, 33243503, 35439536, 37567409]; butan-1-ol [PMID 29432896]; cadmium atom [PMID 34510229, 35384154]; cadmium dichloride [PMID 25993096, 30796460]; cannabidiol [PMID 27932991]; chlorpyrifos [PMID 26435000]; cisplatin [PMID 25308879, 27392435, 34423507, 36341876]; copper(II) sulfate [PMID 19549813]; cyclosporin A [PMID 25562108, 27989131]; diuron [PMID 35967413]; dorsomorphin [PMID 27188386]; entinostat [PMID 26272509, 27188386]; ethanol [PMID 26079697, 29432896, 34474091, 35526736]; fonofos [PMID 22847954]; gallic acid [PMID 34408198]; hydralazine [PMID 17183730]; hydroquinone [PMID 36646296]; isobutanol [PMID 29432896]; kaempferol [PMID 29960001]; lipopolysaccharide [PMID 24149798, 34464015, 34791735, 35331853, 35811015, 36055550 and 1 more]; lithium chloride [PMID 23527032].
PYCARD is affected by nickel atom [PMID 25583101, 36504304]; ozone [PMID 31476115]; panobinostat [PMID 26272509, 27188386]; paraquat [PMID 18836921]; parathion [PMID 22847954]; phenylmercury acetate [PMID 26272509, 27188386]; pirinixic acid [PMID 19710929]; pterostilbene [PMID 34474091]; puerarin [PMID 35331853]; pyrethrins [PMID 35321623]; quercetin [PMID 23647015, 34791735]; rotenone [PMID 30927257]; sanguinarine [PMID 24345465]; sodium arsenite [PMID 22714537, 25879800, 31233874]; sodium dichromate [PMID 17685462]; sodium dodecyl sulfate [PMID 21469165]; terbufos [PMID 22847954]; tetrachloro-1,4-benzoquinone [PMID 26901245]; thapsigargin [PMID 30796460]; trichostatin A [PMID 17471463]; triclosan [PMID 34523531]; ubiquinone-0 [PMID 36847822]; urethane [PMID 28818685]; valproic acid [PMID 17183730, 23179753, 25979313, 26272509, 29154799, 29501571].
PYCARD is in a complex with CASP1 [PMID 10567338, 12191486, 14681455, 15030775, 16037825, 17349957 and 22 more]; NLRP12; NLRP3 [PMID 10567338, 14681455, 15030775, 20007570, 20303873, 22258606 and 7 more].